MNXR180111: TR_met224_c_p

Reaction: 1-O-(1Z)-alkenyl-2-acylglycerol [side 1] = 1-O-(1Z)-alkenyl-2-acylglycerol [side 2]
Mass and charge balanced. Transport between compartments.
Compounds:
- 1-O-(1Z)-alkenyl-2-acylglycerol (MNXM730376; chebi:77305), C6H8O4*2, charge 0, SMILES [*]/C=C\OCC(CO)OC([*])=O

The same reaction in each source database:
- ModelSEED rxn32172 (TR_met224_c_p): 1-Alkenyl-2-acylglycerol [inside] = 1-Alkenyl-2-acylglycerol [outside]
- ModelSEED rxn32179 (TR_met224_c_r): 1-Alkenyl-2-acylglycerol [inside] = 1-Alkenyl-2-acylglycerol [outside]
- ModelSEED rxn32180 (TR_met224_c_v): 1-Alkenyl-2-acylglycerol [inside] = 1-Alkenyl-2-acylglycerol [outside]
